Effect of extracellular vesicles on the regulation of mitochondria under hypoxia
The effect of extracellular vesicles on the regulation of mitochondria under hypoxia. Yaodan Zhang, et al. Cell Death Dis. 2021 Apr;12(4):358. PMC8024302, Fig. 4

Damaged mitochondria lead to the release of mROS, oxidative mtDNA and mitochondria or its components-containing EVs under stress(hypoxia). (1) The oxidative mtDNA in resident cells increases inflammatory cytokines such as IL-1β and IL-18 through activating NOD (Nucleotide binding oligomerization domain)-like receptors (NLRP3) inflammasome pathway. (2) mtDNA that enter endolysome pathway through endocytosis into the receptor cells via EVs and by mitochondria-derived vesicles (MDVs) acts on Toll-like receptor 9 (TLR9)–myeloid differentiation primary response protein 88 (MYD88)–nuclear factor-kB (NF-kB) signaling for pro-inflammatory gene expression. (3) Damaged mitochondria enter into the recipient cells via EVs, which induce the generation of mROS that lead to the increased secretion of inflammatory cytokines, such as tumor necrosis factor (TNF) and Type I interferon (IFN) in recipient cells. (4) In addition, damaged mitochondria can be degraded through mitophagy, and mitochondrial miRNA and protein can be detected as diagnostic markers.

Possible Homo sapiens genes, matched automatically to the figure's text: NLRP3, IL1B, MROS, TLR9, MYD88
